Organism: Homo sapiens

Ligands in cell-cell communication lists:
DRD2 (Dopamine receptor D2): listed by Cellinker (via LIANA)

Receptor: CALM2
Protein name: Calmodulin-2